Organism: Pseudomonas putida (strain GB-1)

Member: Fructose-1,6-bisphosphatase class 1, gene fbp (PputGB1_5090), UniProt B0KM65, EC 3.1.3.11
  beta-D-fructose 1,6-bisphosphate + H2O = beta-D-fructose 6-phosphate + phosphate [RHEA:11064]
  Cofactors: Mg(2+)
  Location: Cytoplasm
  Evidence for the pathway: by sequence model
Member: Phosphoenolpyruvate carboxykinase (ATP), gene pckA (PputGB1_0278), UniProt B0KI05, EC 4.1.1.49
  oxaloacetate + ATP = phosphoenolpyruvate + ADP + CO2 [RHEA:18617]
  Cofactors: Mn(2+)
  Location: Cytoplasm
  Function: Involved in the gluconeogenesis. Catalyzes the conversion of oxaloacetate (OAA) to phosphoenolpyruvate (PEP) through direct phosphoryl transfer between the nucleoside triphosphate and OAA.
  Evidence for the pathway: by sequence model
Member: Glucose-6-phosphate isomerase, gene pgi (PputGB1_4700), UniProt B0KHW6, EC 5.3.1.9
  alpha-D-glucose 6-phosphate = beta-D-fructose 6-phosphate [RHEA:11816]
  Location: Cytoplasm
  Evidence for the pathway: by sequence model
Member: Triosephosphate isomerase, gene tpiA (PputGB1_4716), UniProt B0KHY2, EC 5.3.1.1
  D-glyceraldehyde 3-phosphate = dihydroxyacetone phosphate [RHEA:18585]
  Location: Cytoplasm
  Evidence for the pathway: by sequence model

Pathway: gluconeogenesis (carbohydrate biosynthesis) in Pseudomonas putida (strain GB-1).
